Bisoprolol
Rattus norvegicus, Comparative Toxicogenomics Database, MeSH D017298

Bisoprolol results in increased expression of mRNA:
- Adrb1, Adrb2, Gnas (PMID 20668454)

Bisoprolol results in decreased expression of protein:
- Prkca, Prkcd (PMID 20668454)

Interactions in context:
- Bisoprolol binds to and results in decreased activity of ADRB1 protein (PMID 2897299)
